Organism: Homo sapiens

Regulation collected from pathway and interaction resources:
1. SRPK1 (SRSF protein kinase 1) acts on [this gene product] [HINT, HPRD, InnateDB, PhosphoPoint; PMID 23602568, 33961781, 10340541, 8208298]
2. CLK1 (Dual specificity protein kinase CLK1) activates [this gene product] [HPRD, PhosphoNetworks, PhosphoPoint, SPIKE, Wang; PMID 12549978, 16189514]
3. DYRK1A (Dual specificity tyrosine-phosphorylation-regulated kinase 1A) activates [this gene product] [SIGNOR; PMID 27049307]
4. hsa-miR-193a-5p targets the mRNA of [this gene product] [miRTarBase; PMID 32489562]
5. hsa-miR-506 targets the mRNA of [this gene product] [miRTarBase; PMID 33905374]
6. Binding partners, no direction known: LUC7L [HINT, HuRI; PMID 33961781]; LUC7L2 [HuRI, IntAct; PMID 25416956, 31515488, 32296183]; RNPS1 [HINT, HPRD, SPIKE; PMID 33961781, 16189514, 16713569]; SREK1 [HINT, HPRD; PMID 10757789, 14559993, 33961781]; SRSF4 [HINT, HPRD, IntAct, SPIKE; PMID 33961781, 16189514, 31515488]

Intercellular roles and location: intracellular

Target: SRSF6
Identifier: Q13247
Protein name: Serine/arginine-rich splicing factor 6